Reactions and enzymes of one metabolic pathway
- L-arabinokinase (EC 2.7.1.46) [Arabidopsis thaliana ARA1]: ATP + L-arabinose = ADP + beta-L-arabinose 1-phosphate
   note: natural substrates
   ids: KEGG R01754; MetaCyc L-ARABINOKINASE-RXN; BRENDA BR47780
- aldose-1-phosphate nucleotidyltransferase (EC 2.7.7.37); UTP-monosaccharide-1-phosphate uridylyltransferase (EC 2.7.7.64) [Arabidopsis thaliana USP]: UTP + beta-L-Arabinose 1-phosphate <=> Diphosphate + UDP-L-arabinose
   note: natural substrates
   ids: KEGG R03077; MetaCyc RXN-7401
Gene names in square brackets are Swiss-Prot proteins with that EC number.

Pathway: UDP-beta-L-arabinose biosynthesis II (from beta-L-arabinose) (MetaCyc pathway; reactions matched in BKMS-react)